Glycolate biosynthesis in Chromobacterium violaceum (strain ATCC 12472 / DSM 30191 / JCM 1249 / CCUG 213 / NBRC 12614 / NCIMB 9131 / NCTC 9757 / MK)

Class: Organic acid metabolism

Sub-pathway: glycolate from 2-phosphoglycolate
Step 1 of 1: Phosphoglycolate phosphatase, gene CV_2180, UniProt Q7NW10, EC 3.1.3.18
  2-phosphoglycolate + H2O = glycolate + phosphate [RHEA:14369]
  Cofactors: Mg(2+)
  Function: Specifically catalyzes the dephosphorylation of 2-phosphoglycolate. Is involved in the dissimilation of the intracellular 2-phosphoglycolate formed during the DNA repair of 3'-phosphoglycolate ends, a major class of DNA lesions induced by oxidative stress.
  Evidence for the pathway: by sequence model
